Caption: Schematic representation of the carbon and nitrogen metabolic pathways in mature nodules. Sucrose is first oxidized through glycolysis and oxidative pentose phosphate pathway to generate reducing power (NADH, NADPH) and phosphoenolpyruvate (PEP). PEP, on the one hand, supplies pyruvate to the mitochondria to fuel energy metabolism and, on the other hand, supplies the carbon skeletons to produce organic acids (malate, succinate). Part of the organic acids are supplied to the bacteroids and contribute to generating the reducing power and the energy necessary for the reduction of atmospheric nitrogen (N2) into ammonia (NH4+) by nitrogenase. Another part is used to produce the α-keto acids involved in the assimilation of NH4+ from bacteroids, via the glutamine synthetase/glutamate synthase pathway. Assimilated N is exported, as either amino acids (indetermined nodules) or ureides (determinate nodules), to the whole plant. Ala, alanine; Dct, dicarboxylate transporter; e-, electron; ETC, electron transfer chain; F6P, fructose-6-phosphate; FK, fructokinase; G6P, glucose-6-phosphate; GOGAT, glutamate synthase; Gln, glutamine; Glu, glutamate; GS, glutamine synthetase; H+, proton; HK, hexokinase; Inv, invertase; α-KG, α-ketoglutarate; MDH, malate dehydrogenase; N2, dinitrogen; NH4+, ammonium; Nif, nitrogenase; NO, nitric oxide; NO2−, nitrite; NO3−, nitrate; NR, nitrate reductase; OPPP, oxidative pentose phosphate pathway; PEP, phosphoenolpyruvate, PEPC, PEPC carboxylase; Pgb1.1, phytoglobin 1.1; Pyr, pyruvate; ROS/RNS, reactive oxygen species/reactive nitrogen species; Susy, sucrose synthase; TCA, tricarboxylic acid cycle; UDP-G, UDP glucose.
Paper: Control of the rhizobium–legume symbiosis by the plant nitrogen demand is tightly integrated at the whole plant level and requires inter-organ systemic signaling. Marc Lepetit, et al. Front Plant Sci. 2023;14:1114840. PMC10033964, F4
Pathway figure: Control of the rhizobium–legume symbiosis by the plant nitrogen demand is tightly integrated at the whole plant level and requires inter-organ systemic signaling
